Curated chemical-gene interactions, Comparative Toxicogenomics Database
Organism: Rattus norvegicus

The compound results in decreased activity of protein:
- Crat, Ldhc (PMID 4035690)

Compound: ethoxyacetic acid (MeSH C034096)
